Protoporphyrin-IX biosynthesis in Saccharomyces cerevisiae (strain ATCC 204508 / S288c) (Baker's yeast)

Class: Porphyrin-containing compound metabolism

Sub-pathway: 5-aminolevulinate from glycine
Step 1 of 1: 5-aminolevulinate synthase, mitochondrial, gene HEM1 (YDR232W), UniProt P09950, EC 2.3.1.37
  succinyl-CoA + glycine + H(+) = 5-aminolevulinate + CO2 + CoA [RHEA:12921] PMID:6381051
  Cofactors: pyridoxal 5'-phosphate
  Regulation: Inhibited by hemin.
  Location: Mitochondrion matrix
  Function: Catalyzes the synthesis of 5-aminolevulinate (ALA) from succinyl-CoA and glycine, the first and rate-limiting step in heme biosynthesis.
  Evidence for the pathway: curator inference (PMID:6381051)

Sub-pathway: coproporphyrinogen-III from 5-aminolevulinate
Step 1 of 4: Delta-aminolevulinic acid dehydratase, gene HEM2 (YGL040C), UniProt P05373, EC 4.2.1.24
  2 5-aminolevulinate = porphobilinogen + 2 H2O + H(+) [RHEA:24064]
  Cofactors: Zn(2+)
  Regulation: Inhibited by divalent lead ions.
  Function: Catalyzes an early step in the biosynthesis of tetrapyrroles. Binds two molecules of 5-aminolevulinate per subunit, each at a distinct site, and catalyzes their condensation to form porphobilinogen.
Step 2 of 4: Porphobilinogen deaminase, gene HEM3 (YDL205C), UniProt P28789, EC 2.5.1.61
  4 porphobilinogen + H2O => hydroxymethylbilane + 4 NH4(+) [RHEA:13185] PMID:1508149
  Cofactors: dipyrromethane
  Evidence for the pathway: curator inference (PMID:1508149)
Step 3 of 4: Uroporphyrinogen-III synthase, gene HEM4 (YOR278W), UniProt P06174, EC 4.2.1.75
  hydroxymethylbilane => uroporphyrinogen III + H2O [RHEA:18965] PMID:7597845
  Function: Catalyzes cyclization of the linear tetrapyrrole, hydroxymethylbilane, to the macrocyclic uroporphyrinogen III, the fourth step in the heme biosynthetic pathway.
  Evidence for the pathway: curator inference (PMID:7597845)
Step 4 of 4: Uroporphyrinogen decarboxylase, gene HEM12 (YDR047W), UniProt P32347, EC 4.1.1.37
  uroporphyrinogen III + 4 H(+) = coproporphyrinogen III + 4 CO2 [RHEA:19865] PMID:2180703
  uroporphyrinogen I + 4 H(+) = coproporphyrinogen I + 4 CO2 [RHEA:31239] PMID:2180703
  Location: Nucleus. Cytoplasm
  Evidence for the pathway: curator inference (PMID:14559249, PMID:7035824)

Sub-pathway: protoporphyrinogen-IX from coproporphyrinogen-III (O2 route)
Step 1 of 1: Oxygen-dependent coproporphyrinogen-III oxidase, gene HEM13 (YDR044W), UniProt P11353, EC 1.3.3.3
  coproporphyrinogen III + O2 + 2 H(+) => protoporphyrinogen IX + 2 CO2 + 2 H2O [RHEA:18257] PMID:3516695
  Location: Cytoplasm
  Function: Involved in the heme biosynthesis. Catalyzes the aerobic oxidative decarboxylation of propionate groups of rings A and B of coproporphyrinogen-III to yield the vinyl groups in protoporphyrinogen-IX.
  Evidence for the pathway: curator inference (PMID:3516695)

Sub-pathway: protoporphyrin-IX from protoporphyrinogen-IX
Step 1 of 1: Protoporphyrinogen oxidase, gene HEM14 (YER014W), UniProt P40012, EC 1.3.3.4
  protoporphyrinogen IX + 3 O2 = protoporphyrin IX + 3 H2O2 [RHEA:25576] PMID:7798202
  Cofactors: FAD
  Location: Mitochondrion inner membrane
  Evidence for the pathway: experimental (PMID:7798202)
